Pathway figure: Brain Symptoms of Tuberous Sclerosis Complex: Pathogenesis and Treatment
Paper: Brain Symptoms of Tuberous Sclerosis Complex: Pathogenesis and Treatment. Masashi Mizuguchi, et al. Int J Mol Sci. 2021 Jul;22(13):6677. PMC8268912, F1
Candidate Homo sapiens genes, from OCR of the figure and alias matching: PTEN, RHEB, TSC2, NF1, TSC1, ULK1, DEPDC5, EIF4E

Caption: mTOR signaling pathway. In the upstream region, there are two paths, one transmitting signals of growth factors, and another transmitting those of energy status. In the midstream region, they converge at the TSC1/TSC2 complex into one main stream, which divides again at mTORC1 into S6K/S6 (protein synthesis), ULK1 (autophagy), and 4EBP/eIF4E (cap-dependent translation) pathways. The white circles and blue boxes represent factors that activate and inhibit, respectively, the activity of this system. Genetic defects in factors with a white and black star cause epilepsy and ASD, respectively.
